MNXR179632: SUCCGLUALDDEHYD-RXN

Reaction: NADH (MNXM10) + N-succinyl-L-glutamate (MNXM1757) = N-succinyl-L-glutamate 5-semialdehyde (MNXM1763) + NAD(+) (MNXM8)
Not balanced or not checked.
Compounds:
- NADH (MNXM10; chebi:57945), C21H27N7O14P2, charge -2, SMILES NC(=O)C1=CN([C@@H]2O[C@H](COP(=O)([O-])OP(=O)([O-])OC[C@H]3O[C@@H](N4C=NC5=C4N=CN=C5N)[C@H](O)[C@@H]3O)[C@@H](O)[C@H]2O)C=CC1
- N-succinyl-L-glutamate (MNXM1757; chebi:58763), C9H10NO7, charge -3, SMILES O=C([O-])CCC(=O)N[C@@H](CCC(=O)[O-])C(=O)[O-]
- N-succinyl-L-glutamate 5-semialdehyde (MNXM1763; chebi:58520), C9H11NO6, charge -2, SMILES O=CCC[C@H](NC(=O)CCC(=O)[O-])C(=O)[O-]
- NAD(+) (MNXM8; chebi:57540), C21H26N7O14P2, charge -1, SMILES NC(=O)C1=CC=C[N+]([C@@H]2O[C@H](COP(=O)([O-])OP(=O)([O-])OC[C@H]3O[C@@H](N4C=NC5=C4N=CN=C5N)[C@H](O)[C@@H]3O)[C@@H](O)[C@H]2O)=C1

The same reaction in each source database:
- ModelSEED rxn31080 (SUCCGLUALDDEHYD-RXN; reac_1324): NAD + N-Succinyl-L-glutamate 5-semialdehyde = NADH + N-Succinyl-L-glutamate
